Type: protein
Organism: Homo sapiens

Targets:
- [this protein] up-regulates the activity of CUL5 by binding. PMID 24210661
- [this protein] destabilizes DAB1 by binding. PMID 24210661

Regulator: SOCS4
Identifier: Q8WXH5
Protein name: Suppressor of cytokine signaling 4